Piperideine + Acetoacetyl-CoA + H2O <=> Pelletierine + CoA + CO2
KEGG reaction R05129

## Equation
Piperideine + Acetoacetyl-CoA + H2O <=> Pelletierine + CoA + CO2

## Compounds
* H2O (C00001, H2O)
* CoA (C00010, C21H36N7O16P3S)
* CO2 (C00011, CO2)
* Acetoacetyl-CoA (C00332, C25H40N7O18P3S)
* Piperideine (C06181, C5H9N)
* Pelletierine (C06182, C8H15NO)

## Substrate-product pairs
* CoA / Acetoacetyl-CoA (RC00004)
* Piperideine / Pelletierine (RC01274)

## Pathways
* Tropane, piperidine and pyridine alkaloid biosynthesis (map00960)
* Metabolic pathways (map01100)
* Biosynthesis of secondary metabolites (map01110)

## Comment
* enzyme not yet characterized
